Natural Astaxanthin Improves Testosterone Synthesis and Sperm Mitochondrial Function in Aging Roosters
Natural Astaxanthin Improves Testosterone Synthesis and Sperm Mitochondrial Function in Aging Roosters. Shan Gao, et al. Antioxidants (Basel). 2022 Sep;11(9):1684. PMC9495865, F7

The molecular mechanism of action involves increasing sperm concentration and sperm volume in aging roosters by upregulating the testosterone synthesis pathway and improving mitochondrial function.
